Organism: Escherichia coli K-12 MG1655
EC: 3.6.4.13
Location: Cytoplasm (Probable)
General function: Replication, recombination and repair
Specific function: Has a helix-destabilizing activity, which is not coupled to the ATPase activity. Can unwind the 23S rRNA as well as 16S rRNA. Exhibits an RNA-dependent ATPase activity, specifically stimulated by bacterial 23S rRNA. Could play a major role in ribosome assembly, specifically in the assembly process of the active center of 50S ribosomal subunits

Reactions:
ADP + Phosphate + 4 Hydrogen ion + Heme + Nickel(2+) + Iron chelate + Taurine + Molybdate + Magnesium + Fe3+ + Potassium + Polyamine + vitamin B12 + Sulfate + glycerol-3-phosphate + Phosphonate + D-Maltose <=> Adenosine triphosphate + 3 Hydrogen ion + Water (R00086; PMID 21988831)

Metabolites:
Adenosine triphosphate; ADP; Inorganic phosphate; Water

Gene Ontology:
Function: adenyl nucleotide binding; adenyl ribonucleotide binding; ATP binding; ATP-dependent helicase activity; ATPase activity; ATPase activity, coupled; binding; catalytic activity; helicase activity; hydrolase activity; hydrolase activity, acting on acid anhydrides; hydrolase activity, acting on acid anhydrides, in phosphorus-containing anhydrides; nucleic acid binding; nucleoside binding; nucleoside-triphosphatase activity; purine nucleoside binding; pyrophosphatase activity

References:
PMID 9097039, PMID 9278503, PMID 9016593, PMID 8253085, PMID 16738553, PMID 2216714, PMID 11350034

Protein: ATP-independent RNA helicase dbpA (dbpA, b1343, UniProt P21693)